Regulator: UNII-XH2662798I
Type: chemical
Organism: Homo sapiens
Identifier: CID:16156006

Targets:
- UNII-XH2662798I (chemical) down-regulates H3-3A (indirect). PMID 20068082
- UNII-XH2662798I (chemical) down-regulates Histone H3 (protein family) (indirect). PMID 20068082
- UNII-XH2662798I (chemical) down-regulates CDK1 by chemical inhibition. PMID 20068082